Pathway figure: CSPVP nanoparticles promoting the recovery of drainage function of damaged MLVs
Paper: Ultrasmall inorganic nanoparticles repair damaged meningeal lymphatic vessels to boost Parkinson’s disease therapy. Mengxiao Han, et al. Proc Natl Acad Sci U S A. 2025 Oct 1;122(40). PMC12519193, S1
Possible Homo sapiens genes, matched automatically to the figure's text: FLT4, VEGFC, KDR, MAPK1, MAPK3, FYN, SYNM, PROX1, SOX18

Caption: Schematic diagram of CSPVP nanoparticles promoting the recovery of drainage function of damaged MLVs. CSPVP nanoparticles activate the VEGF-C/VEGFR3 pathway in the lymphatic endothelial cells, promote the recovery of both the structure and drainage function of MLVs, thereby enhancing the drainage capacity of damaged MLVs in the PD mice, reducing α-syn aggregates in the brain, and improving motor coordination and memory deficits
